EC 6.3.3.1: phosphoribosylformylglycinamidine cyclo-ligase (part 1 of 2)

Reaction catalysed:
- 2-formamido-N(1)-(5-O-phospho-beta-D-ribosyl)acetamidine + ATP = 5-amino-1-(5-phospho-beta-D-ribosyl)imidazole + ADP + phosphate + H(+)
Other names: AIRS; AIR synthase; AIR synthetase; phosphoribosylaminoimidazole synthetase; phosphoribosyl-aminoimidazole synthetase
Class: Ligases (EC 6.-.-.-) > Forming carbon-nitrogen bonds (EC 6.3.-.-) > Cyclo-ligases (EC 6.3.3.-)
Rhea reactions: 2-formamido-N(1)-(5-O-phospho-beta-D-ribosyl)acetamidine + ATP = 5-amino-1-(5-phospho-beta-D-ribosyl)imidazole + ADP + phosphate + H(+) (RHEA:23032)
Cofactors recorded on its proteins: Mg(2+) (12), Mn(2+) (12)
Pathways recorded on its proteins:
- Purine metabolism; IMP biosynthesis via de novo pathway; 5-amino-1-(5-phospho-D-ribosyl)imidazole from N(2)-formyl-N(1)-(5-phospho-D-ribosyl)glycinamide (489)
- Purine metabolism; IMP biosynthesis via de novo pathway; N(1)-(5-phospho-D-ribosyl)glycinamide from 5-phospho-alpha-D-ribose 1-diphosphate (13)
- Purine metabolism; IMP biosynthesis via de novo pathway; N(2)-formyl-N(1)-(5-phospho-D-ribosyl)glycinamide from N(1)-(5-phospho-D-ribosyl)glycinamide (10-formyl THF route) (7)

Swiss-Prot proteins (489 in 489 organisms):
- Acetivibrio thermocellus (strain ATCC 27405 / DSM 1237 / JCM 9322 / NBRC 103400 / NCIMB 10682 / NRRL B-4536 / VPI 7372) (Clostridium thermocellum): purM (A3DEV1)
- Acinetobacter baumannii (strain AB0057): purM (B7I5C6)
- Acinetobacter baumannii (strain AB307-0294): purM (B7GY98)
- Acinetobacter baumannii (strain ACICU): purM (B2HWV2)
- Acinetobacter baumannii (strain ATCC 17978 / DSM 105126 / CIP 53.77 / LMG 1025 / NCDC KC755 / 5377): purM (A3M7X8)
- Acinetobacter baumannii (strain AYE): purM (B0VDJ1)
- Acinetobacter baumannii (strain SDF): purM (B0VT70)
- Acinetobacter baylyi (strain ATCC 33305 / BD413 / ADP1): purM (Q6F973)
- Actinobacillus pleuropneumoniae serotype 3 (strain JL03): purM (B0BQ30)
- Actinobacillus pleuropneumoniae serotype 5b (strain L20): purM (A3N1A1)
- Actinobacillus succinogenes (strain ATCC 55618 / DSM 22257 / CCUG 43843 / 130Z): purM (A6VMA4)
- Aeromonas hydrophila subsp. hydrophila (strain ATCC 7966 / DSM 30187 / BCRC 13018 / CCUG 14551 / JCM 1027 / KCTC 2358 / NCIMB 9240 / NCTC 8049): purM (A0KM24)
- Aeromonas salmonicida (strain A449): purM (A4SL28)
- Agathobacter rectalis (strain ATCC 33656 / DSM 3377 / JCM 17463 / KCTC 5835 / VPI 0990) (Eubacterium rectale): purM (C4ZH75)
- Agrobacterium fabrum (strain C58 / ATCC 33970) (Agrobacterium tumefaciens (strain C58)): purM (Q8UG98)
- Albidiferax ferrireducens (strain ATCC BAA-621 / DSM 15236 / T118) (Rhodoferax ferrireducens): purM (Q21VH4)
- Alcanivorax borkumensis (strain ATCC 700651 / DSM 11573 / NCIMB 13689 / SK2): purM (Q0VP77)
- Aliivibrio fischeri (strain ATCC 700601 / ES114) (Vibrio fischeri): purM (Q5E3H3)
- Aliivibrio fischeri (strain MJ11) (Vibrio fischeri): purM (B5FGY5)
- Aliivibrio salmonicida (strain LFI1238) (Vibrio salmonicida (strain LFI1238)): purM (B6EJU3)
- Alkalilimnicola ehrlichii (strain ATCC BAA-1101 / DSM 17681 / MLHE-1): purM (Q0ABB7)
- Alkaliphilus metalliredigens (strain QYMF): purM (A6TLS5)
- Alkaliphilus oremlandii (strain OhILAs) (Clostridium oremlandii (strain OhILAs)): purM (A8MLI7)
- Alteromonas mediterranea (strain DSM 17117 / CIP 110805 / LMG 28347 / Deep ecotype): purM (B4RZX7)
- Anaeromyxobacter dehalogenans (strain 2CP-C): purM (Q2IQE7)
- Anaeromyxobacter dehalogenans (strain ATCC BAA-258 / DSM 21875 / 2CP-1): purM (B8JDJ0)
- Anaeromyxobacter sp. (strain Fw109-5): purM (A7HDB7)
- Anaeromyxobacter sp. (strain K): purM (B4UGX9)
- Arabidopsis thaliana (Mouse-ear cress): PUR5 (Q05728)
- Archaeoglobus fulgidus (strain ATCC 49558 / DSM 4304 / JCM 9628 / NBRC 100126 / VC-16): purM (O28580)
- Aromatoleum aromaticum (strain DSM 19018 / LMG 30748 / EbN1) (Azoarcus sp. (strain EbN1)): purM (Q5NXR0)
- Azoarcus olearius: purM (A1KA97)
- Azotobacter vinelandii (strain DJ / ATCC BAA-1303): purM (C1DRW0)
- Bacillus anthracis: purM (Q81ZH0)
- Bacillus anthracis (strain A0248): purM (C3PBN2)
- Bacillus anthracis (strain CDC 684 / NRRL 3495): purM (C3L534)
- Bacillus cereus (strain 03BB102): purM (C1EV65)
- Bacillus cereus (strain AH187): purM (B7HS34)
- Bacillus cereus (strain AH820): purM (B7JM87)
- Bacillus cereus (strain ATCC 10987 / NRS 248): purM (Q73EN3)
- Bacillus cereus (strain ATCC 14579 / DSM 31 / CCUG 7414 / JCM 2152 / NBRC 15305 / NCIMB 9373 / NCTC 2599 / NRRL B-3711): purM (Q81IQ1)
- Bacillus cereus (strain B4264): purM (B7H4T8)
- Bacillus cereus (strain G9842): purM (B7IUV5)
- Bacillus cereus (strain Q1): purM (B9J1K7)
- Bacillus cereus (strain ZK / E33L): purM (Q63GT1)
- Bacillus cytotoxicus (strain DSM 22905 / CIP 110041 / 391-98 / NVH 391-98): purM (A7GKI0)
- Bacillus licheniformis (strain ATCC 14580 / DSM 13 / JCM 2505 / CCUG 7422 / NBRC 12200 / NCIMB 9375 / NCTC 10341 / NRRL NRS-1264 / Gibson 46): purM (Q65MS6)
- Bacillus mycoides (strain KBAB4) (Bacillus weihenstephanensis): purM (A9VRF3)
- Bacillus pumilus (strain SAFR-032): purM (A8FAM9)
- Bacillus subtilis (strain 168): purM (P12043)
- Bacillus thuringiensis (strain Al Hakam): purM (A0R8Z8)
- Bacillus thuringiensis subsp. konkukian (strain 97-27): purM (Q6HPA2)
- Bacillus velezensis (strain DSM 23117 / BGSC 10A6 / LMG 26770 / FZB42) (Bacillus amyloliquefaciens subsp. plantarum): purM (A7Z251)
- Bartonella henselae (strain ATCC 49882 / DSM 28221 / CCUG 30454 / Houston 1) (Rochalimaea henselae): purM (Q6G5R9)
- Bartonella quintana (strain Toulouse) (Rochalimaea quintana): purM (Q6FZK1)
- Bartonella tribocorum (strain DSM 28219 / CCUG 45778 / CIP 105476 / IBS 506): purM (A9IVF6)
- Beijerinckia indica subsp. indica (strain ATCC 9039 / DSM 1715 / NCIMB 8712): purM (B2IJR2)
- Bifidobacterium adolescentis (strain ATCC 15703 / DSM 20083 / NCTC 11814 / E194a): purM (A1A0R8)
- Bifidobacterium animalis subsp. lactis (strain AD011): purM (B8DTT6)
- Bifidobacterium longum (strain DJO10A): purM (B3DT56)
- Bifidobacterium longum (strain NCC 2705): purM (Q8G595)
- Bifidobacterium longum subsp. infantis (strain ATCC 15697 / DSM 20088 / JCM 1222 / NCTC 11817 / S12): purM (B7GU81)
- Bordetella avium (strain 197N): purM (Q2KX26)
- Bordetella bronchiseptica (strain ATCC BAA-588 / NCTC 13252 / RB50) (Alcaligenes bronchisepticus): purM (Q7WG60)
- Bordetella parapertussis (strain 12822 / ATCC BAA-587 / NCTC 13253): purM (Q7W4N4)
- Bordetella pertussis (strain Tohama I / ATCC BAA-589 / NCTC 13251): purM (Q7W0A7)
- Bordetella petrii (strain ATCC BAA-461 / DSM 12804 / CCUG 43448 / CIP 107267 / Se-1111R): purM (A9I602)
- Bos taurus (Bovine): GART (Q59A32)
- Brevibacillus brevis (strain 47 / JCM 6285 / NBRC 100599): purM (C0ZKC8)
- Brucella abortus (strain 2308): purM (Q2YN59)
- Brucella abortus (strain S19): purM (B2S4W8)
- Brucella abortus biovar 1 (strain 9-941): purM (Q57E30)
- Brucella anthropi (strain ATCC 49188 / DSM 6882 / CCUG 24695 / JCM 21032 / LMG 3331 / NBRC 15819 / NCTC 12168 / Alc 37) (Ochrobactrum anthropi): purM (A6X235)
- Brucella canis (strain ATCC 23365 / NCTC 10854 / RM-666): purM (A9MA84)
- Brucella melitensis biotype 1 (strain ATCC 23456 / CCUG 17765 / NCTC 10094 / 16M): purM (Q8YGB9)
- Brucella melitensis biotype 2 (strain ATCC 23457): purM (C0RI52)
- Brucella ovis (strain ATCC 25840 / 63/290 / NCTC 10512): purM (A5VPP4)
- Brucella suis (strain ATCC 23445 / NCTC 10510): purM (B0CL36)
- Brucella suis biovar 1 (strain 1330): purM (Q8G1K5)
- Burkholderia ambifaria (strain ATCC BAA-244 / DSM 16087 / CCUG 44356 / LMG 19182 / AMMD) (Burkholderia cepacia (strain AMMD)): purM (Q0BI09)
- Burkholderia ambifaria (strain MC40-6): purM (B1YTV3)
- Burkholderia cenocepacia (strain ATCC BAA-245 / DSM 16553 / LMG 16656 / NCTC 13227 / J2315 / CF5610) (Burkholderia cepacia (strain J2315)): purM (B4EDH7)
- Burkholderia cenocepacia (strain HI2424): purM (A0K4T7)
- Burkholderia lata (strain ATCC 17760 / DSM 23089 / LMG 22485 / NCIMB 9086 / R18194 / 383): purM (Q39JB9)
- Burkholderia mallei (strain ATCC 23344): purM (Q62HE4)
- Burkholderia mallei (strain NCTC 10229): purM (A2S554)
- Burkholderia mallei (strain NCTC 10247): purM (A3MN88)
- Burkholderia mallei (strain SAVP1): purM (A1V0V7)
- Burkholderia multivorans (strain ATCC 17616 / 249): purM (A9AGA9)
- Burkholderia orbicola (strain AU 1054): purM (Q1BYW4)
- Burkholderia orbicola (strain MC0-3): purM (B1JW28)
- Burkholderia pseudomallei (strain 1106a): purM (A3NYW6)
- Burkholderia pseudomallei (strain 1710b): purM (Q3JP21)
- Burkholderia pseudomallei (strain 668): purM (A3ND57)
- Burkholderia pseudomallei (strain K96243): purM (Q63R55)
- Burkholderia thailandensis (strain ATCC 700388 / DSM 13276 / CCUG 48851 / CIP 106301 / E264): purM (Q2SYY5)
- Burkholderia vietnamiensis (strain G4 / LMG 22486) (Burkholderia cepacia (strain R1808)): purM (A4JBT0)
- Caldanaerobacter subterraneus subsp. tengcongensis (strain DSM 15242 / JCM 11007 / NBRC 100824 / MB4) (Thermoanaerobacter tengcongensis): purM (Q8RC57)
- Caldicellulosiruptor bescii (strain ATCC BAA-1888 / DSM 6725 / KCTC 15123 / Z-1320) (Anaerocellum thermophilum): purM (B9MS91)
- Caldicellulosiruptor saccharolyticus (strain ATCC 43494 / DSM 8903 / Tp8T 6331): purM (A4XKZ4)
- Carboxydothermus hydrogenoformans (strain ATCC BAA-161 / DSM 6008 / Z-2901): purM (Q3AD62)
- Cereibacter sphaeroides (strain ATCC 17023 / DSM 158 / JCM 6121 / CCUG 31486 / LMG 2827 / NBRC 12203 / NCIMB 8253 / ATH 2.4.1.) (Rhodobacter sphaeroides): purM (Q3J517)
- Cereibacter sphaeroides (strain ATCC 17025 / ATH 2.4.3) (Rhodobacter sphaeroides): purM (A4WX36)
- Cereibacter sphaeroides (strain ATCC 17029 / ATH 2.4.9) (Rhodobacter sphaeroides): purM (A3PHH4)
- Cereibacter sphaeroides (strain KD131 / KCTC 12085) (Rhodobacter sphaeroides): purM (B9KMR6)
- Chelativorans sp. (strain BNC1): purM (Q11GW6)
- Chironomus tentans (Midge) (Camptochironomus tentans): GART (Q26255)
- Chromobacterium violaceum (strain ATCC 12472 / DSM 30191 / JCM 1249 / CCUG 213 / NBRC 12614 / NCIMB 9131 / NCTC 9757 / MK): purM (Q7NS12)
- Chromohalobacter israelensis (strain ATCC BAA-138 / DSM 3043 / CIP 106854 / NCIMB 13768 / 1H11) (Chromohalobacter salexigens): purM (Q1QVP5)
- Citrifermentans bemidjiense (strain ATCC BAA-1014 / DSM 16622 / JCM 12645 / Bem) (Geobacter bemidjiensis): purM (B5EFU7)
- Clostridium acetobutylicum (strain ATCC 824 / DSM 792 / JCM 1419 / IAM 19013 / LMG 5710 / NBRC 13948 / NRRL B-527 / VKM B-1787 / 2291 / W): purM (Q97J93)
- Clostridium botulinum (strain 657 / Type Ba4): purM (C3L2V1)
- Clostridium botulinum (strain ATCC 19397 / Type A): purM (A7FXD5)
- Clostridium botulinum (strain Kyoto / Type A2): purM (C1FV78)
- Clostridium botulinum (strain Langeland / NCTC 10281 / Type F): purM (A7GH98)
- Clostridium botulinum (strain Loch Maree / Type A3): purM (B1KZ57)
- Clostridium botulinum (strain Okra / Type B1): purM (B1IL59)
- Clostridium kluyveri (strain ATCC 8527 / DSM 555 / NBRC 12016 / NCIMB 10680 / K1): purM (A5N0Q2)
- Clostridium kluyveri (strain NBRC 12016): purM (B9E4K8)
- Clostridium novyi (strain NT): purM (A0Q1J2)
- Clostridium perfringens (strain 13 / Type A): purM (Q8XMK4)
- Clostridium perfringens (strain ATCC 13124 / DSM 756 / JCM 1290 / NCIMB 6125 / NCTC 8237 / Type A): purM (Q0TTB2)
- Clostridium tetani (strain Massachusetts / E88): purM (Q892X1)
- Colwellia psychrerythraea (strain 34H / ATCC BAA-681) (Vibrio psychroerythus): purM (Q47Z78)
- Coxiella burnetii (strain Dugway 5J108-111): purM (A9KBZ3)
- Coxiella burnetii (strain RSA 331 / Henzerling II): purM (A9NA98)
- Coxiella burnetii (strain RSA 493 / Nine Mile phase I): purM (Q83AZ0)
- Crocosphaera subtropica (strain ATCC 51142 / BH68) (Cyanothece sp. (strain ATCC 51142)): purM (B1WPZ0)
- Cronobacter sakazakii (strain ATCC BAA-894) (Enterobacter sakazakii): purM (A7ML12)
- Cryptococcus neoformans (strain H99 / ATCC 208821 / CBS 10515 / FGSC 9487) (Cryptococcus neoformans var. grubii serotype A): ADE57 (J9VYP5)
- Cupriavidus metallidurans (strain ATCC 43123 / DSM 2839 / NBRC 102507 / CH34) (Ralstonia metallidurans): purM (Q1LJ92)
- Cupriavidus necator (strain ATCC 17699 / DSM 428 / KCTC 22496 / NCIMB 10442 / H16 / Stanier 337) (Ralstonia eutropha): purM (Q0K769)
- Cupriavidus pinatubonensis (strain JMP 134 / LMG 1197) (Cupriavidus necator (strain JMP 134)): purM (Q46XJ9)
- Cupriavidus taiwanensis (strain DSM 17343 / BCRC 17206 / CCUG 44338 / CIP 107171 / LMG 19424 / R1) (Ralstonia taiwanensis (strain LMG 19424)): purM (B3R6D1)
- Cyanothece sp. (strain PCC 7425 / ATCC 29141): purM (B8HPV7)
- Dechloromonas aromatica (strain RCB): purM (Q47B77)
- Desulfatibacillum aliphaticivorans: purM (B8FJY6)
- Desulfitobacterium hafniense (strain DSM 10664 / DCB-2): purM (B8FP03)
- Desulfitobacterium hafniense (strain Y51): purM (Q24QH4)
- Desulfotalea psychrophila (strain LSv54 / DSM 12343): purM (Q6AK63)
- Dictyostelium discoideum (Social amoeba): purD (Q54GJ2)
- Dinoroseobacter shibae (strain DSM 16493 / NCIMB 14021 / DFL 12): purM (A8LNB8)
- Drosophila melanogaster (Fruit fly): Gart (P00967)
- Drosophila pseudoobscura pseudoobscura (Fruit fly): ade3 (P16340)
- Ectopseudomonas mendocina (strain ymp) (Pseudomonas mendocina): purM (A4XWN5)
- Edwardsiella ictaluri (strain 93-146): purM (C5BHQ4)
- Enterobacter sp. (strain 638): purM (A4WD72)
- Enterococcus faecalis (strain ATCC 700802 / V583): purM (Q833Z1)
- Erwinia tasmaniensis (strain DSM 17950 / CFBP 7177 / CIP 109463 / NCPPB 4357 / Et1/99): purM (B2VE71)
- Erythrobacter litoralis (strain HTCC2594): purM (Q2N8X9)
- Escherichia coli (strain 55989 / EAEC): purM (B7LCN9)
- Escherichia coli (strain ATCC 8739 / DSM 1576 / NBRC 3972 / NCIMB 8545 / WDCM 00012 / Crooks): purM (B1IWG1)
- Escherichia coli (strain K12 / DH10B): purM (B1XAX4)
- Escherichia coli (strain K12 / MC4100 / BW2952): purM (C4ZX74)
- Escherichia coli (strain K12): purM (P08178)
- Escherichia coli (strain SE11): purM (B6I571)
- Escherichia coli (strain SMS-3-5 / SECEC): purM (B1LNF0)
- Escherichia coli (strain UTI89 / UPEC): purM (Q1R8N9)
- Escherichia coli O127:H6 (strain E2348/69 / EPEC): purM (B7UGN7)
- Escherichia coli O139:H28 (strain E24377A / ETEC): purM (A7ZPU2)
- Escherichia coli O157:H7: purM (Q8XAC5)
- Escherichia coli O157:H7 (strain EC4115 / EHEC): purM (B5Z036)
- Escherichia coli O17:K52:H18 (strain UMN026 / ExPEC): purM (B7N681)
- Escherichia coli O45:K1 (strain S88 / ExPEC): purM (B7MHY0)
- Escherichia coli O6:H1 (strain CFT073 / ATCC 700928 / UPEC): purM (Q8FF72)
- Escherichia coli O6:K15:H31 (strain 536 / UPEC): purM (Q0TEY9)
- Escherichia coli O7:K1 (strain IAI39 / ExPEC): purM (B7NQN8)
- Escherichia coli O8 (strain IAI1): purM (B7M7K3)
- Escherichia coli O81 (strain ED1a): purM (B7MYC7)
- Escherichia coli O9:H4 (strain HS): purM (A8A2Z1)
- Escherichia fergusonii (strain ATCC 35469 / DSM 13698 / CCUG 18766 / IAM 14443 / JCM 21226 / LMG 7866 / NBRC 102419 / NCTC 12128 / CDC 0568-73): purM (B7LKE3)
- Exiguobacterium artemiae (strain DSM 17290 / CCUG 55495 / CIP 109462 / JCM 13490 / 255-15) (Exiguobacterium sibiricum): purM (B1YJ07)
- Exiguobacterium sp. (strain ATCC BAA-1283 / AT1b): purM (C4L2A1)
- Finegoldia magna (strain ATCC 29328 / DSM 20472 / WAL 2508) (Peptostreptococcus magnus): purM (B0S0R2)
- Fusobacterium nucleatum subsp. nucleatum (strain ATCC 25586 / DSM 15643 / BCRC 10681 / CIP 101130 / JCM 8532 / KCTC 2640 / LMG 13131 / VPI 4355): purM (Q8REV3)
- Gallus gallus (Chicken): GART (P21872)
- Geobacillus kaustophilus (strain HTA426): purM (Q5L3D0)
- Geobacillus sp. (strain WCH70): purM (C5D4I2)
- Geobacillus thermodenitrificans (strain NG80-2): purM (A4IJX5)
- Geobacter metallireducens (strain ATCC 53774 / DSM 7210 / GS-15): purM (Q39UK1)
- Geobacter sp. (strain M21): purM (C6E6M9)
- Geobacter sulfurreducens (strain ATCC 51573 / DSM 12127 / PCA): purM (Q74CB6)
- Geotalea daltonii (strain DSM 22248 / JCM 15807 / FRC-32) (Geobacter daltonii): purM (B9M1P4)
- Geotalea uraniireducens (strain Rf4) (Geobacter uraniireducens): purM (A5G3H3)
- Gillisella ampelina (strain ATCC BAA-846 / DSM 112012 / S4) (Agrobacterium vitis): purM (B9JUY3)
- Glaesserella parasuis serovar 5 (strain SH0165) (Haemophilus parasuis): purM (B8F5E6)
- Gloeobacter violaceus (strain ATCC 29082 / PCC 7421): purM (Q7NMP5)
- Gloeothece citriformis (strain PCC 7424) (Cyanothece sp. (strain PCC 7424)): purM (B7KJK8)
- Haemophilus influenzae (strain 86-028NP): purM (Q4QKF3)
- Haemophilus influenzae (strain ATCC 51907 / DSM 11121 / KW20 / Rd): purM (P43848)
- Haemophilus influenzae (strain PittEE): purM (A5UC39)
- Haemophilus influenzae (strain PittGG): purM (A5UEU3)
- Hahella chejuensis (strain KCTC 2396): purM (Q2SKT3)
- Halalkalibacterium halodurans (strain ATCC BAA-125 / DSM 18197 / FERM 7344 / JCM 9153 / C-125) (Bacillus halodurans): purM (Q9KF55)
- Hamiltonella defensa subsp. Acyrthosiphon pisum (strain 5AT): purM (C4K4D1)
- Histophilus somni (strain 129Pt) (Haemophilus somnus): purM (Q0I5D1)
- Histophilus somni (strain 2336) (Haemophilus somnus): purM (B0URN5)
- Homo sapiens (Human): GART (P22102)
- Hydrogenovibrio crunogenus (strain DSM 25203 / XCL-2) (Thiomicrospira crunogena): purM (Q31GT2)
- Idiomarina loihiensis (strain ATCC BAA-735 / DSM 15497 / L2-TR): purM (Q5QUP9)
- Jannaschia sp. (strain CCS1): purM (Q28RA9)
- Klebsiella pneumoniae subsp. pneumoniae (strain ATCC 700721 / MGH 78578): purM (A6TCB3)
- Klebsiella variicola (strain 342) (Klebsiella pneumoniae): purM (B5XNQ0)
- Lachnoclostridium phytofermentans (strain ATCC 700394 / DSM 18823 / ISDg) (Clostridium phytofermentans): purM (A9KHX3)
- Lachnospira eligens (strain ATCC 27750 / DSM 3376 / VPI C15-48 / C15-B4) (Eubacterium eligens): purM (C4Z478)
- Lactobacillus acidophilus (strain ATCC 700396 / NCK56 / N2 / NCFM): purM (Q5FIV3)
- Lactobacillus delbrueckii subsp. bulgaricus (strain ATCC 11842 / DSM 20081 / BCRC 10696 / JCM 1002 / NBRC 13953 / NCIMB 11778 / NCTC 12712 / WDCM 00102 / Lb 14): purM (Q1G9G0)
- Lactobacillus delbrueckii subsp. bulgaricus (strain ATCC BAA-365 / Lb-18): purM (Q049L9)
- Lactobacillus helveticus (strain DPC 4571): purM (A8YW83)
- Lactococcus lactis subsp. cremoris (strain MG1363): purM (O68186)
- Lactococcus lactis subsp. lactis (strain IL1403) (Streptococcus lactis): purM (Q9CFF4)
- Laribacter hongkongensis (strain HLHK9): purM (C1DC84)
- Latilactobacillus sakei subsp. sakei (strain 23K) (Lactobacillus sakei subsp. sakei): purM (Q93MM7)
- Lawsonia intracellularis (strain PHE/MN1-00): purM (Q1MRM4)
- Leptospira interrogans serogroup Icterohaemorrhagiae serovar Lai (strain 56601): purM (Q8F242)
- Leptospira interrogans serogroup Icterohaemorrhagiae serovar copenhageni (strain Fiocruz L1-130): purM (Q72T98)
- Ligilactobacillus salivarius (strain UCC118) (Lactobacillus salivarius): purM (Q1WU57)
- Limosilactobacillus fermentum (strain NBRC 3956 / LMG 18251) (Lactobacillus fermentum): purM (B2GF76)
- Limosilactobacillus reuteri (strain DSM 20016) (Lactobacillus reuteri): purM (A5VHU0)
- Limosilactobacillus reuteri subsp. reuteri (strain JCM 1112) (Lactobacillus reuteri): purM (B2G5C0)
- Listeria innocua serovar 6a (strain ATCC BAA-680 / CLIP 11262): purM (Q92AP1)
- Listeria monocytogenes serotype 4a (strain HCC23): purM (B8DDZ0)
- Listeria monocytogenes serotype 4b (strain CLIP80459): purM (C1KW66)
- Listeria monocytogenes serotype 4b (strain F2365): purM (Q71YQ1)
- Listeria monocytogenes serovar 1/2a (strain ATCC BAA-679 / EGD-e): purM (Q8Y6C3)
- Listeria welshimeri serovar 6b (strain ATCC 35897 / DSM 20650 / CCUG 15529 / CIP 8149 / NCTC 11857 / SLCC 5334 / V8): purM (A0AJM1)
- Lysinibacillus sphaericus (strain C3-41): purM (B1HTV6)
- Macrococcoides caseolyticum (strain JCSC5402) (Macrococcus caseolyticus): purM (B9EAZ0)
- Magnetococcus marinus (strain ATCC BAA-1437 / JCM 17883 / MC-1): purM (A0LA23)
- Mannheimia succiniciproducens (strain KCTC 0769BP / MBEL55E): purM (Q65UX7)
- Marinobacter nauticus (strain ATCC 700491 / DSM 11845 / VT8) (Marinobacter aquaeolei): purM (A1TZ73)
- Mesorhizobium japonicum (strain LMG 29417 / CECT 9101 / MAFF 303099) (Mesorhizobium loti (strain MAFF 303099)): purM (Q984K6)
- Methanobrevibacter smithii (strain ATCC 35061 / DSM 861 / OCM 144 / PS): purM (A5UM16)
- Methanocaldococcus jannaschii (strain ATCC 43067 / DSM 2661 / JAL-1 / JCM 10045 / NBRC 100440) (Methanococcus jannaschii): purM (Q57656)
- Methanococcoides burtonii (strain DSM 6242 / NBRC 107633 / OCM 468 / ACE-M): purM (Q12UL8)
- Methanococcus maripaludis (strain C5 / ATCC BAA-1333): purM (A4FWS4)
